Neutrophil signaling during migration into the infarct region
Neutrophil Signaling during Myocardial Infarction Wound Repair. Michael J. Daseke, et al. Cell Signal. ;77:109816-109816. PMC7718402, F2

Following diapedesis, neutrophils continue to follow chemotactic gradients to the site of injury. Neutrophils bind IL-8, (CXCL)-1,2, and other stimuli that activate G protein coupled receptors (GPCRs). G protein subunits activate the phospholipase C (PLC) and the phosphoinositide 3-kinase (PI3K) pathway. At the sensory end (purple) of the polarized neutrophil the PLC pathway activates downstream calcium signaling and protein kinase C. The PI3K pathway activates Rac which permits F-actin polymerization and aids in production of protrusions that improve the neutrophil ability to respond to sensory information. On the other end of the polarized neutrophil, the motile end (pink), PLC induces calcium signaling that promotes contractility and motility. PI3K activates RhoA leading to downstream phosphorylation of myosin light chain (MLC) and aids in contraction. Together these mechanisms allow the neutrophil to navigate to the infarct area. Created with BioRender.com

Candidate Homo sapiens genes, from OCR of the figure and alias matching: ENG, PLP2, RHOG, RAC1, RAC2, RAC3, RHOA, TNFSF14
